Protein: RAD54L (RAD54 like)
Species: Homo sapiens
Database: PhosphoSitePlus regulatory sites
Protein type: Cell cycle regulation; DNA repair, damage; EC 3.6.1.-; EC 3.6.4.-; Helicase
UniProt: Q92698

Modified sites with a known effect (2):
- S49 phosphorylation: QIQECFLsPFRKPLS | function: protein conformation | process: DNA repair, inhibited | other binding: DNA (disrupted) | note: impairs DNA-dependent RAD54 oligomerization and inhibits RAD54 branch migration (BM) activity | PMID 29295984
- K515 acetylation: TRSRSSDkVVLVSNY | domain Helicase_C | function: molecular association, regulation | process: DNA repair, induced | protein binding: BRD9 (induced) | note: Facilitates RAD54 interaction with RAD51, essential for homologous recombination but also cancer drug resistance | PMID 32457312
